SynGO synapse annotation of Rdx
Organism: Mus musculus
Type: Gene Ontology causal activity model
Rationale: Fig4A-B: GABAAR-α5 was significantly enriched in Rdx-depleted (-/-) synaptosomal fractions compared to WT. While GABAA receptor subunit (GABAAR-α1), as well as pre- and post-synaptic marker proteins remained unchanged. Fig 4C-E: Quantitative immunocytochemistry confirmed enriched GABAAR-α5 signals in (-/-) neurons in apposition to SV2-positive terminal boutons. SV2 signal intensities were comparable between genotypes indicating no difference in synapse densities. To distinguish synaptic from extrasynaptic locations, pixel areas of GABAAR-α5 cluster sizes apposed or non-apposed to the pre-synaptic vesicle marker SV2 were quantified. Fig 4f-g: Extrasynaptic GABAAR-α5 clusters were reduced in Rdx KO neurons compared to wild-type. While an increase in synaptic GABAAR-α5 clusters was observed in Rdx KO neurons. To address whether the alternation between surface membrane diffusion and Rdx-mediated confinement might be the underlying mechanism for the re-distribution of GABAAR-α5 molecules within the plasma membrane, Quantum dot-based -SPT analysis was conducted. Fig 5c: GABAAR-α5 showed alternate diffusion and confinement at extrasynaptic Rdx clusters (depicted in green) and occasionally co-localized with synaptic gephyrin puncta. Fig 5d-e: Overexpression of RdxT564A, which is unable to bind GABAAR-α5, induced a significant increase in the rate of diffusion of extrasynaptic GABAAR-α5 outside of Rdx clusters, compared with overexpression of Rdx-WT. Fig5f-g: GABAAR-α5 showed significantly higher diffusion rates in Rdx (-/-) compared with Rdx (+/+). Together, these findings indicate that the ability of Rdx to anchor GABAAR-α5 extrasynaptically determines whether or not the receptor is free to diffuse across the neuronal cell surface and eventually enters synaptic sites.. Experimental description: RdxT564D and RdxT564A were generated using a site-directed mutagenesis kit (Stratagene, LaJolla, CA) and cloned as XhoI-KpnI fragments into pEGFP-N2 vector (BD Bioscience, Heidelberg, Germany) or as KpnI-SacI fragments into pBK-CMV-myc (Stratagene). Primary cultures of hippocampal neurons were prepared from Rdx-KO (-/-) or WT (+/+) littermate control mice.

Annotated activities:
1. activity of Rdx [cell-based assay, confocal microscopy, immunodetection assay, knockout: PMID 25891999]
   part of: regulation of postsynaptic neurotransmitter receptor diffusion trapping (occurs in hippocampal formation) [PMID 25891999]

Gene products: Rdx